ASCL1: pathway-derived functional interactions
Reactome functional interaction network. Organism: Homo sapiens.

- ASCL1 acts on [activation, expression control, inhibition] REST.
- ASCL1 is acted on by [expression control, same complex, shared input] EP300, TCF12.
- ASCL1 is acted on by [expression control] BATF, BCL11A, CTCF, EBF1, IRF4, MEF2A, MEF2C, NANOG, NFKB1, PAX5, POU2F2, RAD21, SIN3A, SP1, SPI1, STAT3, SUZ12, TAF1, USF1, USF2, YY1, ZNF143.
- ASCL1 is functionally linked, without direction, to [same complex, shared input] ATF1, ATF2, CREB1.
- ASCL1 is functionally linked, without direction, to [same reaction] EGR1.